Pathway: L-histidine biosynthesis
Organism: Corynebacterium jeikeium (strain K411)

Class: Amino-acid biosynthesis

Sub-pathway: L-histidine from 5-phospho-alpha-D-ribose 1-diphosphate
Step 1 of 9: ATP phosphoribosyltransferase, gene hisG (jk0952), UniProt Q4JVP1, EC 2.4.2.17
  1-(5-phospho-beta-D-ribosyl)-ATP + diphosphate = 5-phospho-alpha-D-ribose 1-diphosphate + ATP [RHEA:18473]
  Cofactors: Mg(2+)
  Regulation: Feedback inhibited by histidine.
  Location: Cytoplasm
  Evidence for the pathway: by sequence model
Step 3 of 9: Phosphoribosyl-AMP cyclohydrolase, gene hisI (jk0794), UniProt Q4JW51, EC 3.5.4.19
  1-(5-phospho-beta-D-ribosyl)-5'-AMP + H2O = 1-(5-phospho-beta-D-ribosyl)-5-[(5-phospho-beta-D-ribosylamino)methylideneamino]imidazole-4-carboxamide [RHEA:20049]
  Cofactors: Mg(2+), Zn(2+)
  Location: Cytoplasm
  Function: Catalyzes the hydrolysis of the adenine ring of phosphoribosyl-AMP.
  Evidence for the pathway: by sequence model
Step 4 of 9: 1-(5-phosphoribosyl)-5-[(5-phosphoribosylamino)methylideneamino] imidazole-4-carboxamide isomerase, gene hisA (jk0791), UniProt Q4JW54, EC 5.3.1.16
  1-(5-phospho-beta-D-ribosyl)-5-[(5-phospho-beta-D-ribosylamino)methylideneamino]imidazole-4-carboxamide = 5-[(5-phospho-1-deoxy-D-ribulos-1-ylimino)methylamino]-1-(5-phospho-beta-D-ribosyl)imidazole-4-carboxamide [RHEA:15469]
  Location: Cytoplasm
  Evidence for the pathway: by sequence model
Step 5 of 9: Imidazole glycerol phosphate synthase subunit HisF, gene hisF (jk0793), UniProt Q4JW52, EC 4.3.2.10
  5-[(5-phospho-1-deoxy-D-ribulos-1-ylimino)methylamino]-1-(5-phospho-beta-D-ribosyl)imidazole-4-carboxamide + L-glutamine = D-erythro-1-(imidazol-4-yl)glycerol 3-phosphate + 5-amino-1-(5-phospho-beta-D-ribosyl)imidazole-4-carboxamide + L-glutamate + H(+) [RHEA:24793]
  Location: Cytoplasm
  Evidence for the pathway: by sequence model
Step 5 of 9: Imidazole glycerol phosphate synthase subunit HisH, gene hisH (jk0790), UniProt Q4JW55, EC 4.3.2.10, 3.5.1.2
  5-[(5-phospho-1-deoxy-D-ribulos-1-ylimino)methylamino]-1-(5-phospho-beta-D-ribosyl)imidazole-4-carboxamide + L-glutamine = D-erythro-1-(imidazol-4-yl)glycerol 3-phosphate + 5-amino-1-(5-phospho-beta-D-ribosyl)imidazole-4-carboxamide + L-glutamate + H(+) [RHEA:24793]
  L-glutamine + H2O = L-glutamate + NH4(+) [RHEA:15889]
  Location: Cytoplasm
  Function: IGPS catalyzes the conversion of PRFAR and glutamine to IGP, AICAR and glutamate. The HisH subunit catalyzes the hydrolysis of glutamine to glutamate and ammonia as part of the synthesis of IGP and AICAR. The resulting ammonia molecule is channeled to the active site of HisF.
  Evidence for the pathway: by sequence model
Step 6 of 9: Imidazoleglycerol-phosphate dehydratase, gene hisB (jk0788), UniProt Q4JW57, EC 4.2.1.19
  D-erythro-1-(imidazol-4-yl)glycerol 3-phosphate = 3-(imidazol-4-yl)-2-oxopropyl phosphate + H2O [RHEA:11040]
  Location: Cytoplasm
  Evidence for the pathway: by sequence model
Step 7 of 9: Histidinol-phosphate aminotransferase, gene hisC (jk0787), UniProt Q4JW58, EC 2.6.1.9
  L-histidinol phosphate + 2-oxoglutarate = 3-(imidazol-4-yl)-2-oxopropyl phosphate + L-glutamate [RHEA:23744]
  Cofactors: pyridoxal 5'-phosphate
  Evidence for the pathway: by sequence model
Step 9 of 9: Histidinol dehydrogenase, gene hisD (jk0786), UniProt Q4JW59, EC 1.1.1.23
  L-histidinol + 2 NAD(+) + H2O = L-histidine + 2 NADH + 3 H(+) [RHEA:20641]
  Cofactors: Zn(2+)
  Function: Catalyzes the sequential NAD-dependent oxidations of L-histidinol to L-histidinaldehyde and then to L-histidine.
  Evidence for the pathway: by sequence model
